Protein complexes predicted from mass spectrometry experiments, hu.MAP 3.0, confidence level 2 of 6 (1 is the highest)
Organism: Homo sapiens

Complex 05989.1: TIMP3, CPA2, GAS6
Complex 05990.1: APOL1, KLK10, PGLYRP1, DYSF, APOC1, PADI2
Complex 05991.1: PTGIR, SLC6A8
Complex 05992.1: APOB, IFITM1, TMEM128, TMEM208
Complex 05993.1: CAPN15, RND2, NBEAL1, PRICKLE1, ANKIB1, KCNE3
Complex 05994.1: B4GALT3, SLC19A2, ATP5PD, MT-ATP6, ATP5PF, ATP5PB, NTSR1, ATP5F1C, KDSR, YIF1B, ITPRIPL1, CERS6, RETREG3, SLC35F2, CERS2, TMEM120A, XYLT2, POMK, SLC6A5
Complex 05995.1: DDX39A, ZC3H11A, DDX39B, THOC2, SPEN
Complex 05996.1: OR6Q1, GAREM1
Complex 05997.1: TRDN, MPV17L2
Complex 05998.1: PEX10, MTCL3, SLC38A3, SCN3B
Complex 05999.1: DCUN1D2, ZC3HC1, TPPP3, RNF39
Complex 06000.1: SPIN4, YRDC, SPIN2B, SPIN1
Complex 06001.1: UGP2, CALR3
Complex 06002.1: SAFB2, PPHLN1, RBMXL1
Complex 06003.1: TGM5, FLG, TGM3
Complex 06004.1: DEGS1, HSD17B11, ARLN, BCS1L
Complex 06005.1: PPP3CB, PPP3CC, GSK3A, RCAN1, PPP3R1, PPP3CA, RCAN2, NFATC4, TNS4, RCAN3
Complex 06006.1: HNRNPC, PABPC4, LARP4B
Complex 06007.1: SRSF9, BCLAF1, THRAP3
Complex 06008.1: LPIN1, LPIN2, LPIN3
Complex 06009.1: ARHGDIB, EGFL8, CYP3A43
Complex 06010.1: UMAD1, PDCD6IP, MVB12A, TSG101, MVB12B, VPS37B, VPS28
Complex 06011.1: ADSS2, SMYD1
Complex 06012.1: SYT5, SLBP
Complex 06013.1: CD3D, SPPL2A, OSGEPL1
Complex 06014.1: COL4A1, COL6A3, COL4A5, COL4A4, LAIR2, CCBE1, COL17A1
Complex 06015.1: HOXD13, UCP2, IL13RA2, STOML1
Complex 06016.1: SYNJ2, MDC1, SH3D19, ARHGAP17, RTKN2, SH3KBP1, STAP1, SH3BP1, CD2AP
Complex 06017.1: MYH9, MYH10, SYNPO, JMY
Complex 06018.1: MATN2, HPR, APOC3, ITIH1, THBS4, ADSS1
Complex 06019.1: FAM9C, NINL
Complex 06020.1: HAT1, NASP, P62805, NPAT, MMS22L, UBN2, CDAN1, IPO4, TONSL, UBN1, ASF1B, ASF1A, CDIN1
Complex 06021.1: NDUFV2, FAM185A
Complex 06022.1: CAND2, MTOR, THADA, VSIG2, XPO6
Complex 06023.1: ST8SIA6, PTCH1, GUCD1, PLXND1
Complex 06024.1: AXDND1, UNC5CL, SLC32A1
Complex 06025.1: IGFBP1, PTPN3, H1-7, ZNF664
Complex 06026.1: WDR1, PTGR3, JMY, GKN1, CFL2
Complex 06027.1: LY86, NBR1, DTWD1, ADAMTS14
Complex 06028.1: ACSM1, TMEM115, SLC22A16, GBP5
